Protoporphyrin-IX biosynthesis in Bacillus licheniformis (strain ATCC 14580 / DSM 13 / JCM 2505 / CCUG 7422 / NBRC 12200 / NCIMB 9375 / NCTC 10341 / NRRL NRS-1264 / Gibson 46)

Class: Porphyrin-containing compound metabolism

Sub-pathway: 5-aminolevulinate from L-glutamyl-tRNA(Glu)
Step 1 of 2: Glutamyl-tRNA reductase, gene hemA (BLi02947), UniProt Q65GJ9, EC 1.2.1.70
  (S)-4-amino-5-oxopentanoate + tRNA(Glu) + NADP(+) = L-glutamyl-tRNA(Glu) + NADPH + H(+) [RHEA:12344]
  Evidence for the pathway: by sequence model
Step 2 of 2: Glutamate-1-semialdehyde 2,1-aminomutase 1, gene hemL1 (BLi00898), UniProt Q65M82, EC 5.4.3.8
  (S)-4-amino-5-oxopentanoate = 5-aminolevulinate [RHEA:14265]
  Cofactors: pyridoxal 5'-phosphate
  Location: Cytoplasm
  Evidence for the pathway: by sequence model
Step 2 of 2: Glutamate-1-semialdehyde 2,1-aminomutase 2, gene hemL2 (BLi02942), UniProt Q65GK4, EC 5.4.3.8
  (S)-4-amino-5-oxopentanoate = 5-aminolevulinate [RHEA:14265]
  Cofactors: pyridoxal 5'-phosphate
  Location: Cytoplasm
  Evidence for the pathway: by sequence model

Sub-pathway: coproporphyrinogen-III from 5-aminolevulinate
Step 2 of 4: Porphobilinogen deaminase, gene hemC (BLi02945), UniProt Q65GK1, EC 2.5.1.61
  4 porphobilinogen + H2O = hydroxymethylbilane + 4 NH4(+) [RHEA:13185]
  Cofactors: dipyrromethane
  Evidence for the pathway: by sequence model
